neuropeptide W-30
Type: peptide

Targets:
- NPBW1 receptor [NPBWR1] (agonist, full agonist; pIC50 10.6; human; PMID 12130646)
- NPBW2 receptor [NPBWR2] (agonist, full agonist; pIC50 9.4; human; PMID 12401809)